Relations of Homo sapiens ARL5B in Comparative Toxicogenomics Database, through Pathway Commons
Gene-to-gene relations here were derived automatically, often by joining two papers through a shared chemical. They need not mean that one gene acts on the other.

ARL5B has its expression controlled by NOG [PMID 27188386]; PPARA [PMID 19710929].
ARL5B is affected by (-)-demecolcine [PMID 23649840]; 15-acetyldeoxynivalenol [PMID 23792671]; 2,2',4,4'-Tetrabromodiphenyl ether [PMID 19095052]; Arsenic Trioxide [PMID 22521957]; CGP 52608 [PMID 28238834]; Copper [PMID 20971185]; Gold [PMID 25523186]; N(alpha)-methyl-L-tryptophan [PMID 31054353]; S-(1,2-dichlorovinyl)-L-cysteine [PMID 35811015]; Vincristine [PMID 23649840]; Zinc deficiency [PMID 18593933]; acetaldehyde [PMID 23416264]; acrolein [PMID 32699268]; aflatoxin M1 [PMID 30928695]; alpha-pinene [PMID 32699268]; aristolochic acid A [PMID 33212167]; benzo[a]pyrene [PMID 20106945]; benzo[a]pyrene diol epoxide I [PMID 26238291]; calcitriol [PMID 16002434]; cisplatin [PMID 27392435]; copper(II) sulfate [PMID 19549813]; crocidolite asbestos [PMID 18687144]; cyclosporin A [PMID 20106945, 21632981, 25562108]; dorsomorphin [PMID 27188386]; doxorubicin [PMID 29803840].
ARL5B is affected by entinostat [PMID 26272509, 27188386]; hydrogen peroxide [PMID 20044591]; leflunomide [PMID 28988120]; lipopolysaccharide [PMID 35811015]; methyl methanesulfonate [PMID 23649840]; methylmercury chloride [PMID 28001369]; naphthoquinone [PMID 23811387]; nickel atom [PMID 23195993, 24768652, 25583101]; ozone [PMID 32699268]; paracetamol [PMID 26690555, 33387578]; perfluorooctane-1-sulfonic acid [PMID 27153767]; phenobarbital [PMID 19159669]; pirinixic acid [PMID 19710929]; silicon dioxide [PMID 23806026]; torcetrapib [PMID 23228038]; trichostatin A [PMID 28542535]; valproic acid [PMID 23179753, 27188386]; volatile organic compound [PMID 32699268]; zoledronic acid [PMID 20977926].
ARL5B is in a complex with RORA.